Tyrosinase (TYR) and Tyrosinase-related protein 1 (TYRP1) processing and the melanin biosynthetic pathway in the melanocyte and in the melanosome, respectively
Oculocutaneous albinism. Karen Grønskov, et al. Orphanet J Rare Dis. 2007;2:43-43. PMC2211462, F3

Tyrosinase (TYR) and Tyrosinase-related protein 1 (TYRP1) processing and the melanin biosynthetic pathway in the melanocyte and in the melanosome, respectively. A) Schematic representation of melanosome biogenesis in the melanocyte and trafficking of TYR and TYRP1 from the endoplasmatic reticulum (ER) via Golgi apparatus to the developing melanosome. Places are indicated where the transport or sorting of TYR and TYRP1 from the synthesis in the ER to the melanosomes is abolished caused by mutations in the four genes found to be responsible for OCA (OCA1 to OCA4, respectively) (adapted from [49]). B) Illustration of the melanin (eumelanin/pheomelanin) biosynthesis pathway in the melanosome. DHI: 5,6-Dihydroxyindole, DHICA: 5,6-Dihydroxyindole-2-carboxylic acid, TYR: tyrosinase, TYRP1: Tyrosinase-related protein 1 (DHICA oxidase), DCT: Dopachrome tautomerase.
